Regulated entity: BLNK
Type: protein
Organism: Homo sapiens
Identifier: Q8WV28
Protein name: B-cell linker protein

Curated causal relations that act on it:
- PTPRG (Receptor-type tyrosine-protein phosphatase gamma) up-regulates the activity of BLNK by dephosphorylation at Tyr84 (EHSDSEMyVMPAEEN).
  Evidence (PMID 25624455; in vitro): PTPRG activation by the P1-WD peptide affected the tyrosine phosphorylation of several signaling molecules. Data analysis identified 31 molecules whose phosphorylation was modified in a statistically significant manner (Table I). inhibition of ABL1, BMX, BTK, DAB1, ITGB1, JAK2, KDR, KIT, LIMK1, MET, PDGFRB, SHC1, and VCL correlates with tyrosine dephosphorylation. In contrast, SRC inhibition correlates with hyperphosphorylation of the inhibitory Tyr530 residue and with dephosphorylation of the activatory Tyr419. Moreover, CDK2 and CTTN inhibition correlates with a hyperphosphorylation of the inhibitory Tyr15 and Tyr470, respectively. In contrast, a subgroup of 13 proteins, including BLNK, DOK2, ERBB2, GRIN2B, INSR, PDGFRA, PRKCD, PXN, STAT1, STAT2, STAT3, STAT5A, and ZAP70, appears to be activated by PTPRG activity.
- SYK (Tyrosine-protein kinase SYK) up-regulates BLNK by phosphorylation at Tyr84 (EHSDSEMyVMPAEEN), Tyr178 (LLEDEADyVVPVEDN), Tyr96 (EENADDSyEPPPVEQ), Tyr72 (SDDFDSDyENPDEHS).
  Evidence (PMID 12456653; Homo sapiens, B-lymphocyte): The phosphorylation of multiple tyrosine residues not only amplifies plcgamma-mediated signaling but also supports 'cis'-mediated interaction between distinct signaling effectors within a large molecular complex.
- SH2B1 (SH2B adapter protein 1) down-regulates the activity of BLNK by dephosphorylation.
  Evidence (PMID 32323266; Homo sapiens, B-lymphocyte): SHP-1 is recruited by the phosphorylated ITIM-bearing receptors such as CD22 and it dephosphorylates proximal BCR signaling molecules such as CD79, SYK, BLNK.